# 1-deoxy-D-xylulose 5-phosphate reductoisomerase (gene DXR, UniProt Q5PD59, HMDBP12226); also called DXP reductoisomerase, 1-deoxyxylulose-5-phosphate reductoisomerase, 2-C-methyl-D-erythritol 4-phosphate synthase

Organism: Salmonella enterica subsp. enterica serovar Paratyphi A str. ATCC 9150
EC: 1.1.1.267
Specific function: Catalyzes the NADP-dependent rearrangement and reduction of 1-deoxy-D-xylulose-5-phosphate (DXP) to 2-C-methyl-D-erythritol 4-phosphate (MEP).
Domains: DXP_redisom_C (PF08436), DXP_reductoisom (PF02670), DXPR_C (PF13288)

## Pathways
Biosynthesis of secondary metabolites (map01110); isopentenyl diphosphate biosynthesis via DXP pathway; Terpenoid backbone biosynthesis (map00900)

## Associated metabolites
2-C-Methyl-D-erythritol

## Gene Ontology
Biological process: terpenoid biosynthetic process; isopentenyl diphosphate biosynthetic process, methylerythritol 4-phosphate pathway
Molecular function: metal ion binding; NADPH binding; 1-deoxy-D-xylulose-5-phosphate reductoisomerase activity

## References
PMID 15531882